# AT2G42690, phospholipase A1-IIdelta (Arabidopsis thaliana)

Lipid-related gene in the LIPID MAPS Proteome Database (LMP010864). Gene ID 818869. UniProt Q9SJI7.

Synonyms: F14N22.2
Alternate names: phospholipase A1-IIdelta
EC Number: 3.1.1.-
Disruption Phenotype: Enhanced tolerance to UV-B stress but not osmotic stress. Impaired PR-1 accumulation in response to UV-B. {ECO:0000269 PubMed:15181214}.
Function: Acylhydrolase that catalyzes the hydrolysis of phosphatidylcholine (PC) at the sn-1 position. High activity toward PC, medium activity toward monogalactosyldiacylglycerol (MGDG) and low activity toward triacylglycerol (TAG). Confers sensitivity to UV-B radiation probably by deesterifying membrane phospholipids. {ECO:0000269 PubMed:15181214}.
Induction: Strongly induced in response to sublethal levels of UV- B radiation. Down-regulated as the leaves senesce. {ECO:0000269 PubMed:15181214}.
Similarity: Belongs to the AB hydrolase superfamily. Lipase family. {ECO:0000305}.
Subcellular Location: Cytoplasm {ECO:0000269 PubMed:15181214}.
Tissue Specificity: Expressed in leaves, stems, flowers and siliques, and, at low levels, in seeds and roots (at protein level). {ECO:0000269 PubMed:15181214}.
BioCyc pathways: phosphatidylcholine acyl editing; phospholipases
GO function: phosphatidylcholine 1-acylhydrolase activity (IDA)
GO process: cellular response to UV-B (IEP); lipid catabolic process (IEA); UV protection (IMP)
GO component: chloroplast (IDA); cytoplasm (IDA)
Domains: Alpha/Beta hydrolase fold; Fungal lipase-like domain